Organism: Homo sapiens

Receptors in cell-cell communication lists:
1. KCNH2 (Voltage-gated inwardly rectifying potassium channel KCNH2): listed by MetaLinksDB; metabolite inhibition; score 800
2. KCNK1 (Potassium channel subfamily K member 1): listed by MetaLinksDB; metabolite inhibition; score 820
3. KCNK6 (Potassium channel subfamily K member 6): listed by MetaLinksDB; metabolite inhibition; score 820
4. SCN5A (Sodium channel protein type 5 subunit alpha): listed by MetaLinksDB; metabolite inhibition; score 800

Ligand: Quinidine